# 4-O-[(2-beta-D-Glucosyl-1-D-ribitylphospho)n-(1-D-ribitylphospho)-(2R)-1-glycerophospho]-N-acetyl-beta-D-mannosaminyl-(1->4)-N-acetyl-alpha-D-glucosaminyl-diphospho-ditrans,octacis-undecaprenol
KEGG compound C21869

Properties
* Formula: C79H136N2O29P4(C11H21O12P)n

Reactions
* n UDP-glucose + 4-O-[(1-D-Ribitylphospho)n-(1-D-ribitylphospho)-(2R)-1-glycerophospho]-N-acetyl-beta-D-mannosaminyl-(1->4)-N-acetyl-alpha-D-glucosaminyl-diphospho-ditrans,octacis-undecaprenol <=> n UDP + 4-O-[(2-beta-D-Glucosyl-1-D-ribitylphospho)n-(1-D-ribitylphospho)-(2R)-1-glycerophospho]-N-acetyl-beta-D-mannosaminyl-(1->4)-N-acetyl-alpha-D-glucosaminyl-diphospho-ditrans,octacis-undecaprenol (R12036, EC 2.4.1.53)

Pathways
* Teichoic acid biosynthesis (map00552)

Comment
* Same as: G13170

Cross-references
* PubChem: 375580961
